Drug group: Rimegepant
KEGG drug group DG01845

Class:
- Metabolizing enzyme substrate
- DG01642  CYP2C9 substrate
- DG01633  CYP3A/CYP3A4 substrate
- DG02913  CYP3A4 substrate

Members:
- D10662  Rimegepant (USAN/INN)
- D10663  Rimegepant sulfate (USAN); Rimegepant sulfate hydrate (JAN)  <JP/US>

Comment:
- ATC code: N02CD06
